EC 3.1.1.8: cholinesterase (BRENDA) (part 17 of 26)
Reaction: an acylcholine + H2O = choline + a carboxylate

IC50 (continued):
- 0.0332 mM for (4-([benzyl-(2-dimethylaminoethyl)amino]methyl)-phenyl)-(3,4-dimethoxyphenyl)methanone (pH 8.0, 37°C); Homo sapiens [Belluti 2008]
- 0.0332 mM for 1-(2-chloro-benzyl)-2-ethyl-2-methyl-2,3-dihydro-1H-quinazolin-4-one (pH and temperature not specified in the publication); Equus caballus [Sultana 2017]
- 0.034 mM for 10-N-demethyl-10-N-(4-(4-((diethylamino)methyl)-phenoxy)butan-1-yl)-galanthamine (pH 7.4, 37°C); Rattus norvegicus [Jia 2008]
- 0.0354 mM for 1-benzyl-2-ethyl-2-methyl-2,3-dihydro-1H-quinazolin-4-one (pH and temperature not specified in the publication); Equus caballus [Sultana 2017]
- 0.0365 mM for N-(1,3-thiazol-5-ylcarbamothioyl)butanamide (pH 7.7, 37°C); Homo sapiens [Larik 2018]
- 0.0366 mM for N-[(4-methylphenyl)carbamothioyl]butanamide (pH 7.7, 37°C); Homo sapiens [Larik 2018]
- 0.03778 mM for morroniside (pH and temperature not specified in the publication); Homo sapiens [Bhakta 2016]
- 0.0402 mM for 2-(dimethylamino)ethyl (2Z)-2-[[(4-methoxyphenyl)carbonyl]amino]-3-phenylprop-2-enoate (pH 7.6, 25°C); Homo sapiens [Grigoryan 2008b]
- 0.041 mM for 10-N-demethyl-10-N-(6-(4-((diethylamino)methyl)-phenoxy)hexan-1-yl)-galanthamine (pH 7.4, 37°C); Rattus norvegicus [Jia 2008]
- 0.0418 mM for 1-ethyl-2,2-diisobutyl-2,3-dihydro-1H-quinazolin-4-one (pH and temperature not specified in the publication); Equus caballus [Sultana 2017]
- 0.042 mM for ent-pimara-8(14),15-diene-19-ol; Equus caballus [Jung 2009]
- 0.0434 mM for isatan A (pH 8.0, 25°C); Equus caballus [Ahmad 2008]
- 0.0439 mM for N-[(2,4,6-trimethylphenyl)carbamothioyl]butanamide (pH 7.7, 37°C); Homo sapiens [Larik 2018]
- 0.044 mM for (4-[3-(benzylmethylamino)propenyl]phenyl)-(3,4-dimethoxyphenyl)methanone (above, pH 8.0, 37°C); Homo sapiens [Belluti 2008]
- 0.0445 mM for 1-benzyl-2-methyl-2-propyl-2,3-dihydro-1H-quinazolin-4-one (pH and temperature not specified in the publication); Equus caballus [Sultana 2017]
- 0.046 mM for 1-(2-chloro-benzyl)-2-isobutyl-2-methyl-2,3-dihydro-1H-quinazolin-4-one (pH and temperature not specified in the publication); Equus caballus [Sultana 2017]
- 0.0461 mM for 3-[7-(benzylmethylamino)heptyloxy]-6-methoxyxanthen-9-one; Homo sapiens [Piazzi 2007]
- 0.047 mM for 15alpha,16alpha-epoxy-17-hydroxy-ent-kauran-19-oic acid; Equus caballus [Jung 2009]
- 0.0476 mM for isatan B (pH 8.0, 25°C); Equus caballus [Ahmad 2008]
- 0.048 mM for xanthostigmine; Homo sapiens [Piazzi 2007]
- 0.0496 mM for neostigmine (pH 7.7, 37°C); Homo sapiens [Larik 2018]
- 0.04998 mM for 1-benzyl-5-methoxy-3a,8-bis(3-methylbut-2-enyl)-1,2,3,3a,8,8ahexahydropyrrolo[2,3-b]indole; Homo sapiens [Rivera-Becerril 2008]
- 0.0502 mM for 1-(2-chloro-benzyl)-2,2-dimethyl-2,3-dihydro-1Hquinazolin-4-one (pH and temperature not specified in the publication); Equus caballus [Sultana 2017]
- 0.0518 mM for 2-[3-[(1-benzylpiperidin-4-yl)amino]propyl]-1H-isoindole-1,3(2H)-dione (pH 8.0, 25°C); Equus caballus [Wieckowska 2015]
- 0.052 mM for corydine; Equus caballus [Loizzo 2008]
- 0.053 mM for 10-N-demethyl-10-N-(8-(4-(piperidin-1-ylmethyl)phenoxy)octan-1-yl)-galanthamine (pH 7.4, 37°C); Rattus norvegicus [Jia 2008]
- 0.0535 mM for testosterone; Equus caballus [Al-Aboudi 2008]
- 0.0607 mM for (4-[(benzylmethylamino)methyl]phenyl)-(3,4-dimethoxyphenyl)methanone (pH 8.0, 37°C); Homo sapiens [Belluti 2008]
- 0.0614 mM for 1-ethyl-2-methyl-2-phenyl-2,3-dihydro-1H-quinazolin-4-one (pH and temperature not specified in the publication); Equus caballus [Sultana 2017]
- 0.0615 mM for 11alpha,17beta-dihydroxyandrost-1,4-dien-3-one; Equus caballus [Al-Aboudi 2008]
- 0.062 mM for p-hydroxybenzoic acid; Equus caballus [Jung 2010]
- 0.0638 mM for 3-[7-[(3-chlorobenzyl)methylamino]-heptyloxy]-xanthen-9-one; Homo sapiens [Piazzi 2007]
- 0.064 mM for 10-N-demethyl-10-N-(9-(4-(piperidin-1-ylmethyl)phenoxy)nonan-1-yl)-galanthamine (pH 7.4, 37°C); Rattus norvegicus [Jia 2008]
- 0.064 mM for N-butyl-7-methoxy-1,2,3,4-tetrahydroacridin-9-amine hydrochloride (pH and temperature not specified in the publication); Homo sapiens [Korabecny 2010]
- 0.0645 mM for N-[(3-nitrophenyl)carbamothioyl]butanamide (pH 7.7, 37°C); Homo sapiens [Larik 2018]
- 0.0655 mM for atricarpan B; Equus caballus [Loizzo 2008]
- 0.0655 mM for slavin B; Equus caballus [Loizzo 2008]
- 0.0681 mM for N-[(4-nitrophenyl)carbamothioyl]butanamide (pH 7.7, 37°C); Homo sapiens [Larik 2018]
- 0.07 mM for 7-methoxy-N-propyl-1,2,3,4-tetrahydroacridin-9-amine hydrochloride (pH and temperature not specified in the publication); Homo sapiens [Korabecny 2010]
- 0.0709 mM for 1-ethyl-2,2-dimethyl-2,3-dihydro-1H-quinazolin-4-one (pH and temperature not specified in the publication); Equus caballus [Sultana 2017]
- 0.0715 mM for (4-[(benzylethylamino)methyl]phenyl)-(3,4-dimethoxyphenyl)methanone (pH 8.0, 37°C); Homo sapiens [Belluti 2008]
- 0.072 mM for 18-nor-ent-Kaur-16-ene-4 beta-ol; Equus caballus [Jung 2009]
- 0.0741 mM for N-[(4-methoxyphenyl)carbamothioyl]butanamide (pH 7.7, 37°C); Homo sapiens [Larik 2018]
- 0.0758 mM for N-[(2-methoxyphenyl)carbamothioyl]butanamide (pH 7.7, 37°C); Homo sapiens [Larik 2018]
- 0.078 mM for 1,1'-heptane-1,7-diyldipyridinium dibromide; Homo sapiens [Musilek 2010]
- 0.083 mM for (2,6,6-trimethylcyclohex-1-en-1-yl)methyl 6-O-beta-D-glucopyranosyl-beta-D-glucopyranoside; Equus caballus [Jung 2010]
- 0.083 mM for bulbocapnine; Equus caballus [Loizzo 2008]
- 0.08767 mM for 8-formylumbelliferone (pH 8.0, 22°C); Equus caballus [Ali 2017]
- 0.08794 mM for 7-O-galloyl-D-sedoheptulose (pH and temperature not specified in the publication); Homo sapiens [Bhakta 2016]
- 0.0888 mM for (3,4-dimethoxyphenyl)-(4-([(2-dimethylaminoethyl)-methylamino]methyl)phenyl)-methanone (pH 8.0, 37°C); Homo sapiens [Belluti 2008]
- 0.089 mM for 11alpha-hydroxytestosterone; Equus caballus [Al-Aboudi 2008]
- 0.089 mM for BW284c51 (pH 7.4, 22°C, crude enzyme, with 1 mM substrate butyrylcholine); Dugesia japonica [Hagstrom 2017]
- 0.09 mM for Harmane (pH and temperature not specified in the publication); Equus caballus [Torres 2012]
- 0.09014 mM for umbelliferone (pH 8.0, 22°C); Equus caballus [Ali 2017]
- 0.091 mM for ethopropazine (pH 7.4, 22°C, crude enzyme, with 0.1 mM substrate butyrylcholine); Dugesia japonica [Hagstrom 2017]
- 0.093 mM for 10-N-demethyl-10-N-(10-(4-(piperidin-1-ylmethyl)-phenoxy)decan-1-yl)-galanthamine (pH 7.4, 37°C); Rattus norvegicus [Jia 2008]
- 0.094 mM for 7-oxo-ent-pimara-8(14),15-diene-19-oic acid; Equus caballus [Jung 2009]
- 0.0959 mM for 17beta-hydroxy-5alpha-androstan-3,6-dione; Equus caballus [Al-Aboudi 2008]
- 0.097 mM for N-ethyl-7-methoxy-1,2,3,4-tetrahydroacridin-9-amine hydrochloride (pH and temperature not specified in the publication); Homo sapiens [Korabecny 2010]
- 0.0974 mM for 2-(4-chloro-phenyl)-1-ethyl-2-methyl-2,3-dihydro-1H-quinazolin-4-one (pH and temperature not specified in the publication); Equus caballus [Sultana 2017]
- 0.0998 mM for 1-ethyl-2-isobutyl-2-methyl-2,3-dihydro-1H-quinazolin-4-one (pH and temperature not specified in the publication); Equus caballus [Sultana 2017]
- 0.1 mM for (3,4-dimethoxyphenyl)-(4-([methyl-(3-nitrobenzyl)amino]methyl)phenyl)methanone (above, pH 8.0, 37°C); Homo sapiens [Belluti 2008]
- 0.1 mM for (4-[(benzylmethylamino)methyl]phenyl)-(3-fluoro-4-methoxyphenyl)methanone (pH 8.0, 37°C); Homo sapiens [Belluti 2008]
- 0.1 mM for (4-[(benzylmethylamino)methyl]phenyl)-(4-methoxyphenyl)methanone (above, pH 8.0, 37°C); Homo sapiens [Belluti 2008]
- 0.1 mM for 5'-O-Methyladenosine (value above 0.1); Equus caballus [Jung 2010]
- 0.1027 mM for androst-1,4-dien-3,17-dione; Equus caballus [Al-Aboudi 2008]
- 0.1069 mM for 1,2-diethyl-2-methyl-2,3-dihydro-1H-quinazolin-4-one (pH and temperature not specified in the publication); Equus caballus [Sultana 2017]
- 0.107 mM for ent-pimara-8(14),15-diene-19-oic acid; Equus caballus [Jung 2009]
- 0.1072 mM for 1,2,2-triethyl-2,3-dihydro-1H-quinazolin-4-one (pH and temperature not specified in the publication); Equus caballus [Sultana 2017]
- 0.113 mM for 1-butanoyl-3-benzylthiourea (pH 7.7, 37°C); Homo sapiens [Larik 2018]
- 0.12 mM for 1,1'-pentane-1,5-diyldipyridinium dibromide; Homo sapiens [Musilek 2010]
- 0.121 mM for 1-butanoyl-3-(2,6-dimethylphenyl) thiourea (pH 7.7, 37°C); Homo sapiens [Larik 2018]
- 0.125 mM for (3,4-dimethoxyphenyl)-(4-([methyl-(3-methylbenzyl)amino]methyl)phenyl)methanone (pH 8.0, 37°C); Homo sapiens [Belluti 2008]
- 0.1261 mM for 1-ethyl-2-methyl-2-propyl -2,3-dihydro-1H-quinazolin-4-one (pH and temperature not specified in the publication); Equus caballus [Sultana 2017]
- 0.127 mM for 3-[7-[(4-chlorobenzyl)methylamino]-heptyloxy]-xanthen-9-one; Homo sapiens [Piazzi 2007]
- 0.13 mM for 1,1'-hexane-1,6-diyldipyridinium dibromide; Homo sapiens [Musilek 2010]
- 0.1413 mM for 11alpha-hydroxyandrost-4-en-3,17-dione; Equus caballus [Al-Aboudi 2008]
- 0.1425 mM for testolactone; Equus caballus [Al-Aboudi 2008]
- 0.15 mM for BW284c51 (pH 7.8, versus acetylthiocholine); Valvata piscinalis [Gagnaire 2008]
- 0.15 mM for N-[(2,3-dichlorophenyl)carbamothioyl]butanamide (pH 7.7, 37°C); Homo sapiens [Larik 2018]
- 0.1647 mM for 11alpha-hydroxyandrost-1,4-dien-3,17-dione; Equus caballus [Al-Aboudi 2008]
- 0.172 mM for (4-([benzyl-(2-hydroxyethyl)amino]methyl)phenyl)-(3,4-dimethoxyphenyl)methanone (pH 8.0, 37°C); Homo sapiens [Belluti 2008]
- 0.205 mM for vanilloloside; Equus caballus [Jung 2010]
- 0.22 mM for ethopropazine (pH 7.4, 22°C, crude enzyme, with 1 mM substrate butyrylcholine); Dugesia japonica [Hagstrom 2017]
- 0.262 mM for BW284c51 (pH 7.8, versus propionylthiocholine); Valvata piscinalis [Gagnaire 2008]
- 0.269 mM for 3-[7-[(2-chlorobenzyl)methylamino]-heptyloxy]-xanthen-9-one; Homo sapiens [Piazzi 2007]
- 0.284 mM for 11alpha-hydroxytestolactone; Equus caballus [Al-Aboudi 2008]
- 0.29 mM for BW284c51 (pH 7.8, versus acetylthiocholine); Potamopyrgus antipodarum [Gagnaire 2008]
- 0.345 mM for 1,1'-(benzene-1,2-diyldimethanediyl)dipyridinium dibromide; Homo sapiens [Musilek 2010]
- 0.387 mM for BW284c51 (pH 7.8, versus propionylthiocholine); Potamopyrgus antipodarum [Gagnaire 2008]
- 0.529 mM for 1,1'-(benzene-1,4-diyldimethanediyl)dipyridinium dibromide; Homo sapiens [Musilek 2010]
- 0.541 mM for 1,1'-(2E)-but-2-ene-1,4-diyldipyridinium dibromide; Homo sapiens [Musilek 2010]
- 0.583 mM for 1,1'-(oxydimethanediyl)dipyridinium dichloride; Homo sapiens [Musilek 2010]
- 1.27 mM for 1,1'-(2Z)-but-2-ene-1,4-diyldipyridinium dichloride; Homo sapiens [Musilek 2010]
- 1.38 mM for 1,1'-(benzene-1,3-diyldimethanediyl)dipyridinium dibromide; Homo sapiens [Musilek 2010]
- 10 mM for (+)-debromoflustramine B; Homo sapiens [Rivera-Becerril 2008]
- 136 mM for N-(cyclohexyl)-2-(1,3-dioxo-1,3-dihydro-2H-isoindol-2-yl)-N-methylacetamide (pH 8.0, 25°C); Equus caballus [Begum 2018]
- 16 mM for pyridostigmine; Homo sapiens [Musilek 2010]
- 17.2 mM for N,N-dicyclohexyl-2-(1,3-dioxo-1,3-dihydro-2H-isoindol-2-yl)acetamide (pH 8.0, 25°C); Equus caballus [Begum 2018]
- 2.36 mM for 1,1'-(oxydiethane-2,1-diyl)dipyridinium dibromide; Homo sapiens [Musilek 2010]
- 6.5 mM for N,N-dibutyl-2-(1,3-dioxo-1,3-dihydro-2H-isoindol-2-yl)acetamide (pH 8.0, 25°C); Equus caballus [Begum 2018]
- 6.6 mM for galantamine (pH 8.0, 25°C); Homo sapiens [Larik 2018]
- 7.4 mM for N,N-di-sec-butyl-2-(1,3-dioxoisoindolin-2-yl)acetamide (pH 8.0, 25°C); Equus caballus [Begum 2018]
- 9.8 mM for 1,1'-butane-1,4-diyldipyridinium dibromide; Homo sapiens [Musilek 2010]

KM:
- Km-values and kcat-values for benzoylcholine and its N-alkyl derivatives decrease as the length of the alkyl chain increases; Rattus norvegicus [Hrabovska 2006]
- Michaelis-Menten kinetics; Sus scrofa, Gambusia yucatana, Homo sapiens, Sparus aurata, Canis lupus familiaris [Worek 2008, Rodriguez-Fuentes 2016, Yang 2017, Albendin 2017, Xiao 2017]
- determination of kinetics by mass spectrometry, activity with long-chain substrates, overview; Homo sapiens [Grigoryan 2008a]
- kinetic isotope effects for the butrylylcholinesterase catalyzed and non-enzymatic hydrolysis of formylthiocholine, overview; Equus caballus [Fogle 2016]
- kinetics and kinetic modelling, the enzyme does not show typical Michaelis-Menten kinetics due to substrate activation at higher butyrylcholine concentration, overview; Homo sapiens [Walsh 2007]
- kinetics of fish of both gender, overview; Pleuronichthys verticalis [Rodriguez-Fuentes 2008]
- kinetics of hydrolysis of diverse esters and thioesters with various structures of alkyl bridge between esteric atom and ammonium grouping with common formula R1-(O)-XCHR2-CHR3-C by BChE, overview; Equus caballus [Rozengart 2008]
- kinetics of large and small fish, overview; Parophrys vetulus [Rodriguez-Fuentes 2008]
- steady-state kinetics with aryl acetylamide substrates, overview, low affinity, first order kinetics with neutral amides; Homo sapiens [Masson 2007]
- steady-state kinetics, overview; Equus caballus, Homo sapiens [Chiou 2007, Groner 2007]
- structure-activity relationships and kinetic studies, overview; Homo sapiens [Darvesh 2006]
- substrate affinity (butyryl-, and propionylthiocholine), Michaelis-Menten kinetic modeling; Diopatra neapolitana [Mennillo 2017]
- thermodynamics and kinetics, overview; Homo sapiens [Bromberg 2008]
- 0.00008 mM for N-methyl-(7-dimethylcarbamoxy)quinolinium iodide (usual enzyme); Homo sapiens [Lockridge 1978]
- 0.000106 mM for butyrylthiocholine (pH 7.4, 37°C); Equus caballus [Wierdl 2000]
- 0.002 mM for N-methyl-(7-dimethylcarbamoxy)quinolinium iodide (atypical enzyme); Homo sapiens [Lockridge 1978]
- 0.00295 mM for benzoylthiocholine (wild-type, pH 7.4, 25°C); Homo sapiens [Masson 2004b]
- 0.003 mM for Benzoylcholine (pH 7.4, 25°C, wild-type enzyme, kinetic mechanism); Homo sapiens [Masson 2004a]
- 0.003 mM for succinylthiocholine (wild-type, pH 7, 25°C); Homo sapiens [Masson 2001]
- 0.00301 mM for BChE-FP (pH 7.0, 30°C); Homo sapiens [Yang 2017]
- 0.00301 mM for Benzoylcholine (wild-type, pH 7.4, 25°C); Homo sapiens [Masson 2004b]
- 0.0031 mM for (-)-cocaine (pH 7.4, A328W mutant); Homo sapiens [Sun 2002]
- 0.0041 mM for butyrylthiocholine (pH 7.5, 25°C); Salmo salar [Kovalev 2004]
- 0.0045 mM for (-)-cocaine (pH 7.4, wild-type enzyme); Homo sapiens [Sun 2002]
- 0.0045 mM for (-)-cocaine (recombinant enzyme, pH 7.4, 37°C); Homo sapiens [Kim 2018]
- 0.005 mM for Benzoylcholine (usual enzyme); Homo sapiens [Lockridge 1978]
- 0.0052 mM for butyrylthiocholine (pH 7.5, 25°C); Oncorhynchus nerka [Kovalev 2004]
- 0.008 mM for Benzoylcholine (wild-type and A539T mutant, pH 7, 25°C); Homo sapiens [Altamirano 2000]
- 0.0083 mM for butyrylthiocholine (mutant enzyme A199S/S287G/A328W/Y332G, at 25°C, in 0.1 M potassium phosphate, pH 7.5); Homo sapiens [Yang 2010]
- 0.0084 mM for benzoylthiocholine (pH 7.4, 25°C, wild-type enzyme); Homo sapiens [Masson 2004a]
- 0.009 mM for Benzoylcholine (E497V/A539T mutant, pH 7, 25°C); Homo sapiens [Altamirano 2000]
- 0.01 mM for phenylpropionate (mBuChE II); Oryctolagus cuniculus [Rush 1980]
- 0.011 mM for Benzoylcholine (E497V mutant, pH 7, 25°C); Homo sapiens [Altamirano 2000]
- 0.011 mM for butyrylthiocholine (A328Y mutant, pH 7, 25°C); Homo sapiens [Masson 2001]
- 0.0118 mM for butyrylthiocholine (pH 7.0, 25°C, mutant V294M); Homo sapiens [Mikami 2008]
- 0.015 mM for butyrylthiocholine (recombinant enzyme, pH 8.0, 22°C); Homo sapiens [Saxena 2018]
- 0.0169 mM for butyrylthiocholine (pH 7.0, 25°C, mutant R470W); Homo sapiens [Mikami 2008]
- 0.017 mM for butyrylthiocholine (A328F mutant, pH 7, 25°C); Homo sapiens [Masson 2001]
- 0.017 mM for butyrylthiocholine (A539T mutant, E497V/A539T mutant and E497V mutant, pH 7, 25°C); Homo sapiens [Altamirano 2000]
- 0.017 mM for propionylthiocholine (recombinant enzyme, pH 8.0, 22°C); Homo sapiens [Saxena 2018]
- 0.0177 mM for butyrylthiocholine (serum enzyme, pH 8, 25°C); Homo sapiens [Platteborze 2000]
- 0.018 mM for (-)-cocaine (pH 7.4, A328W/Y332A mutant); Homo sapiens [Sun 2002]
- 0.018 mM for butyrylthiocholine (pH 7.4, 30°C); Homo sapiens [Mehrani 2004]
- 0.019 mM for acetylthiocholine (pH 7.5, 25°C); Salmo salar [Kovalev 2004]
- 0.019 mM for succinylthiocholine (K339M mutant, pH 7, 25°C); Homo sapiens [Masson 2001]
- 0.02 mM for butyrylthiocholine (wild-type, pH 7, 25°C); Homo sapiens [Masson 2001]
- 0.02 mM for phenylpropionate (mBuChE I); Oryctolagus cuniculus [Rush 1980]
- 0.02 mM for phenylthioacetate (mBuCh II); Oryctolagus cuniculus [Rush 1980]
- 0.021 mM for Benzoylcholine (pH 7.4, 25°C, D70G mutant); Homo sapiens [Masson 2004a]
- 0.021 mM for butyryl thiocholine (pH 7, 22°C, native and intermediate state of the enzyme); Homo sapiens [Weingand-Ziade 2001]
- 0.021 mM for butyrylthiocholine (wild type enzyme, at 25°C, in 0.1 M potassium phosphate, pH 7.5); Homo sapiens [Yang 2010]
- 0.0211 mM for Benzoylcholine (mutant D70G, pH 7.4, 25°C); Homo sapiens [Masson 2004b]
- 0.023 mM for (R)-3-benzoyloxy-1-benzylquinuclidinium bromide (24°C); Equus caballus [Primozic 2003]
- 0.023 mM for butyrylthiocholine (wild-type, pH 7, 25°C); Homo sapiens [Altamirano 2000]
- 0.024 mM for Benzoylcholine (atypical enzyme); Homo sapiens [Lockridge 1978]
- 0.0245 mM for (-)-cocaine (pH 7.4, Y332A mutant); Homo sapiens [Sun 2002]
- 0.025 mM for butyrylthiocholine (recombinant enzyme, pH 8, 25°C); Homo sapiens [Platteborze 2000]
- 0.0256 mM for butyryl thiocholine iodide (pH 7, mutant with only 5 N-glycosylation sites); Homo sapiens [Nachon 2002]
- 0.027 mM for Acetylcholine (mutant enzyme A199S/F227A/S287G/A328W/E441D, pH not specified in the publication, at 25°C); Homo sapiens [Xue 2011]
- 0.0273 mM for butyrylthiocholine (pH 7.0, 25°C, wild-type enzyme); Homo sapiens [Mikami 2008]
- 0.028 mM for butyrylthiocholine (G328G mutant, pH 7, 25°C); Homo sapiens [Masson 2001]
- 0.029 mM for acetylthiocholine (wild type enzyme, at 25°C, in 0.1 M potassium phosphate, pH 7.5); Homo sapiens [Yang 2010]
- 0.03 mM for butyrylthiocholine iodide (pH 8, 37°C, liver, soluble form, component I); Rattus norvegicus [Dave 2000]
- 0.03 mM for phenylthiobutyrate (ChE I and ChE II); Oryctolagus cuniculus [Rush 1980]
- 0.031 mM for acetylthiocholine (recombinant enzyme, pH 8.0, 22°C); Homo sapiens [Saxena 2018]
- 0.0316 mM for butyrylthiocholine (pH 7.0, 25°C, mutant K12R); Homo sapiens [Mikami 2008]
- 0.0357 mM for butyrylthiocholine (pH 7.0, 25°C, mutant G333C); Homo sapiens [Mikami 2008]
- 0.036 mM for Acetylcholine (mutant enzyme A199S/S287G/A328W/Y332G, pH not specified in the publication, at 25°C); Homo sapiens [Xue 2011]
- 0.037 mM for acetylthiocholine (mutant enzyme A199S/S287G/A328W/Y332G, at 25°C, in 0.1 M potassium phosphate, pH 7.5); Homo sapiens [Yang 2010]
- 0.037 mM for acetylthiocholine (pH 7.0, 25°C, R286L mutant); Rattus norvegicus [Boeck 2002]
- 0.04 mM for phenylthioacetate (mBuChE I); Oryctolagus cuniculus [Rush 1980]
- 0.042 mM for cocaine (A328W/Y332A mutant BChE); Homo sapiens [Geyer 2008]
- 0.043 mM for acetylthiocholine (serum enzyme, pH 8, 25°C); Homo sapiens [Platteborze 2000]
- 0.047 mM for Benzoylcholine (pH 7.4, 37°C); Rattus norvegicus [Yildiz 2004]
- 0.05 mM for acetylthiocholine (recombinant enzyme, pH 8, 25°C); Homo sapiens [Platteborze 2000]
- 0.05 mM for butyrylthiocholine (N83A mutant, pH 7, 25°C); Homo sapiens [Masson 2001]
- 0.05 mM for valerylthiocholine (mBuChE II); Oryctolagus cuniculus [Rush 1980]
- 0.053 mM for propionylthiocholine (pH 7.5, 25°C); Oncorhynchus keta [Kovalev 2004]
- 0.057 mM for acetylthiocholine iodide (pH 8, 37°C, erythrocyte, membrane-bound form, component I); Homo sapiens [Dave 2000]
- 0.0592 mM for benzoylthiocholine (mutant D70G, pH 7.4, 25°C); Homo sapiens [Masson 2004b]
- 0.0592 mM for benzoylthiocholine (pH 7.4, 25°C, D70G mutant); Homo sapiens [Masson 2004a]
- 0.06 mM for acetylthiocholine (pH 7.4, 37°C); Rattus norvegicus [Yildiz 2004]
- 0.06 mM for butyrylthiocholine (N83Q and K339M mutant, pH 7, 25°C); Homo sapiens [Masson 2001]
- 0.061 mM for acetylthiocholine (pH 7.0, 25°C, wild-type); Rattus norvegicus [Boeck 2002]
- 0.065 mM for (-)-cocaine (pH 7.4, 37°C); Homo sapiens [Sun 2001]
- 0.065 mM for (S)-3-benzoyloxy-1-methylquinuclidinium iodide (24°C); Equus caballus [Primozic 2003]
- 0.066 mM for N-methylindoxyl acetate (pH 7, 25°C, D70G mutant); Homo sapiens [Masson 2002]
- 0.068 mM for butyrylthiocholine iodide (pH 8, 37°C, liver, membrane-bound form, component I); Rattus norvegicus [Dave 2000]
- 0.0689 mM for butyrylthiocholine (pH 7.6, mean value of different animal muscle samples, overview); Pseudopleuronectes yokohamae [Jung 2007]
- 0.072 mM for Acetylcholine; Vigna radiata var. radiata [Riov 1973]
- 0.075 mM for Acetylcholine (mutant enzyme A199S/F227A/S287G/A328W/Y332G/E441D, pH not specified in the publication, at 25°C); Homo sapiens [Xue 2011]
- 0.08 mM for acetylcholine iodide (fraction 13S); Trichinella spiralis [DeVos 1992]
- 0.08 mM for acetylthiocholine (pH 7.2, 27°C); Homo sapiens [Tormos 2005]
- 0.083 mM for acetylthiocholine (pH 7.4, 30°C); Homo sapiens [Mehrani 2004]
- 0.084 mM for acetylthiocholine; Vigna radiata var. radiata [Riov 1973]
- 0.087 mM for acetylthiocholine (pH 7.4, 37°C); Rattus norvegicus [Yildiz 2004]
- 0.094 mM for butyrylthiocholine (pH 7.0, 25°C, R286L mutant); Rattus norvegicus [Boeck 2002]
- 0.1 mM for acetylthiocholine (pH 7.5, 25°C); Oncorhynchus gorbuscha [Kovalev 2004]
- 0.1 mM for butyrylthiocholine (E197D and E197Q mutant, pH 7, 25°C); Homo sapiens [Masson 2001]

References:
[Riov 1973] Riov, J.; Jaffe, M.J. Cholinesterases from plant tissues (1973), Plant Physiol., 51, 520-528.
[Lockridge 1978] Lockridge, O.; La Du, B.N. Comparison of atypical and usual human serum cholinesterase (1978), J. Biol. Chem., 253, 361-366.
[Rush 1980] Rush, R.S.; Main, A.R.; Miller, S.K.; Kilpatrick, B.F. Resolution and purification of two monomeric butyrylcholinesterases from rabbit liver (1980), J. Biol. Chem., 255, 7155-7160.
[DeVos 1992] DeVos, T.; Dick, T.A. Characterization of cholinesterases from the parasitic nematode Trichinella spiralis (1992), Comp. Biochem. Physiol. C, 103, 129-134.
[Weingand-Ziade 2001] Weingand-Ziade, A.; Ribes, F.; Renault, F.; Masson, P. Pressure- and heat-induced inactivation of butyrylcholinesterase: evidence for multiple intermediates and the remnant inactivation process (2001), Biochem. J., 356, 487-493.
[Wierdl 2000] Wierdl, M.; Morton, C.L.; Danks, M.K.; Potter, P.M. Isolation and characterization of a cDNA encoding a horse liver butyrylcholinesterase: evidence for CPT-11 drug activation (2000), Biochem. Pharmacol., 59, 773-781.
[Boeck 2002] Boeck, A.T.; Schopfer, L.M.; Lockridge, O. DNA sequence of butyrylcholinesterase from the rat: expression of the protein and characterization of the properties of rat butyrylcholinesterase (2002), Biochem. Pharmacol., 63, 2101-2110.
[Masson 2001] Masson, P.; Xie, W.; Froment, M.T.; Lockridge, O. Effects of mutations of active site residues and amino acids interacting with the W loop on substrate activation of butyrylcholinesterase (2001), Biochim. Biophys. Acta, 1544, 166-176.
[Masson 2002] Masson, P.; Froment, M.T.; Fort, S.; Ribes, F.; Bec, N.; Balny, C.; Schopfer, L.M. Butyrylcholinesterase-catalyzed hydrolysis of N-methylindoxyl acetate: analysis of volume changes upon reaction and hysteretic behavior (2002), Biochim. Biophys. Acta, 1597, 229-243.
[Platteborze 2000] Platteborze, P.L.; Broomfield, C.A. Expression of biologically active human butyrylcholinesterase in the cabbage looper (Trichoplusia ni) (2000), Biotechnol. Appl. Biochem., 31, 225-229.
[Nachon 2002] Nachon, F.; Nicolet, Y.; Viguie, N.; Masson, P.; Fontecilla-Camps, J.C.; Lockridge, O. Engineering of a monomeric and low-glycosylated form of human butyrylcholinesterase: expression, purification, characterization and crystallization (2002), Eur. J. Biochem., 269, 630-637.
[Masson 2004a] Masson, P.; Goldstein, B.N.; Debouzy, J.C.; Froment, M.T.; Lockridge, O.; Schopfer, L.M. Damped oscillatory hysteretic behaviour of butyrylcholinesterase with benzoylcholine as substrate (2004), Eur. J. Biochem., 271, 220-234.
[Primozic 2003] Primozic, I.; Hrenar, T.; Tomic, S.; Meic, Z. Stereoselective hydrolysis of quaternary quinuclidinium benzoates catalyzed by butyrylcholinesterase (2003), Eur. J. Org. Chem., 2003, 295-301.
[Sun 2001] Sun, H.; El Yazal, J.; Lockridge, O.; Schopfer, L.M.; Brimijoin, S.; Pang, Y.P. Predicted Michaelis-Menten complexes of cocaine-butyrylcholinesterase. Engineering effective butyrylcholinesterase mutants for cocaine detoxication (2001), J. Biol. Chem., 276, 9330-9336.
[Altamirano 2000] Altamirano, C.V.; Bartels, C.F.; Lockridge, O. The butyrylcholinesterase K-variant shows similar cellular protein turnover and quaternary interaction to the wild-type enzyme (2000), J. Neurochem., 74, 869-877.
[Sun 2002] Sun, H.; Pang, Y.P.; Lockridge, O.; Brimijoin, S. Re-engineering butyrylcholinesterase as a cocaine hydrolase (2002), Mol. Pharmacol., 62, 220-224.
[Yildiz 2004] Yildiz, O.; Bodur, E.; Cokugras, A.N.; Ozer, N. Partial purification and characterization of soluble isoform of butyrylcholinesterase from rat intestine (2004), Protein J., 23, 143-151.
[Dave 2000] Dave, K.R.; Syal, A.R.; Katyare, S.S. Tissue cholinesterases. A comparative study of their kinetic properties (2000), Z. Naturforsch. C, 55, 100-108.
[Masson 2004b] Masson, P.; Bec, N.; Froment, M.T.; Nachon, F.; Balny, C.; Lockridge, O.; Schopfer, L.M. Rate-determining step of butyrylcholinesterase-catalyzed hydrolysis of benzoylcholine and benzoylthiocholine. Volumetric study of wild-type and D70G mutant behavior (2004), Eur. J. Biochem., 271, 1980-1990.
[Hrabovska 2006] Hrabovska, A.; Debouzy, J.C.; Froment, M.T.; Devinsky, F.; Paulikova, I.; Masson, P. Rat butyrylcholinesterase-catalysed hydrolysis of N-alkyl homologues of benzoylcholine (2006), FEBS J., 273, 1185-1197.
[Tormos 2005] Tormos, J.R.; Wiley, K.L.; Seravalli, J.; Nachon, F.; Masson, P.; Nicolet, Y.; Quinn, D.M. The reactant state for substrate-activated turnover of acetylthiocholine by butyrylcholinesterase is a tetrahedral intermediate (2005), J. Am. Chem. Soc., 127, 14538-14539.
[Kovalev 2004] Kovalev, N.N.; Rozengart, E.V.; Chepkasova, A.I. Comparative study of substrate-inhibitor specificity of brain cholinesterase activity of pacific salmon fish of the Salmonidae family (2004), J. Evol. Biochem. Physiol., 40, 258-263.
[Mehrani 2004] Mehrani, H. Simplified procedures for purification and stabilization of human plasma butyrylcholinesterase (2004), Proc. Biochem., 39, 877-882.
[Darvesh 2006] Darvesh, S.; McDonald, R.S.; Darvesh, K.V.; Mataija, D.; Mothana, S.; Cook, H.; Carneiro, K.M.; Richard, N.; Walsh, R.; Martin, E. On the active site for hydrolysis of aryl amides and choline esters by human cholinesterases (2006), Bioorg. Med. Chem., 14, 4586-4599.
[Walsh 2007] Walsh, R.; Martin, E.; Darvesh, S. A versatile equation to describe reversible enzyme inhibition and activation kinetics: modeling beta-galactosidase and butyrylcholinesterase (2007), Biochim. Biophys. Acta, 1770, 733-746.
[Masson 2007] Masson, P.; Froment, M.; Gillon, E.; Nachon, F.; Darvesh, S.; Schopfer, L.M. Kinetic analysis of butyrylcholinesterase-catalyzed hydrolysis of acetanilides (2007), Biochim. Biophys. Acta, 1774, 1139-1147.
[Piazzi 2007] Piazzi, L.; Belluti, F.; Bisi, A.; Gobbi, S.; Rizzo, S.; Bartolini, M.; Andrisano, V.; Recanatini, M.; Rampa, A. Cholinesterase inhibitors: SAR and enzyme inhibitory activity of 3-[omega-(benzylmethylamino)alkoxy]xanthen-9-ones (2007), Bioorg. Med. Chem., 15, 575-585.
[Gagnaire 2008] Gagnaire, B.; Geffard, O.; Xuereb, B.; Margoum, C.; Garric, J. Cholinesterase activities as potential biomarkers: Characterization in two freshwater snails, Potamopyrgus antipodarum (Mollusca, Hydrobiidae, Smith 1889) and Valvata piscinalis (Mollusca, Valvatidae, Mueller 1774) (2008), Chemosphere, 71, 553-560.
[Chiou 2007] Chiou, S.Y.; Wu, Y.G.; Lin, Y.F.; Lin, L.Y.; Lin, G. Substrate activation of butyrylcholinesterase and substrate inhibition of acetylcholinesterase by 3,3-dimethylbutyl-N-n-butylcarbamate and 2-trimethylsilyl-ethyl-N-n-butylcarbamate (2007), J. Biochem. Mol. Toxicol., 21, 24-31.
[Jung 2007] Jung, J.H.; Addison, R.F.; Shim, W.J. Characterization of cholinesterases in marbled sole, Limanda yokohamae, and their inhibition in vitro by the fungicide iprobenfos (2007), Mar. Environ. Res., 63, 471-478.
[Groner 2007] Groner, E.; Ashani, Y.; Schorer-Apelbaum, D.; Sterling, J.; Herzig, Y.; Weinstock, M. The kinetics of inhibition of human acetylcholinesterase and butyrylcholinesterase by two series of novel carbamates (2007), Mol. Pharmacol., 71, 1610-1617.
[Grigoryan 2008a] Grigoryan, H.; Halebyan, G.; Lefebvre, B.; Brasme, B.; Masson, P. Mechanism of hydrolysis of dicholine esters with long polymethylene chain by human butyrylcholinesterase (2008), Biochim. Biophys. Acta, 1784, 1818-1824.
[Bromberg 2008] Bromberg, A.; Marx, S.; Frishman, G. Kinetic study of the thermal inactivation of cholinesterase enzymes immobilized in solid matrices (2008), Biochim. Biophys. Acta, 1784, 961-966.
[Geyer 2008] Geyer, B.C.; Woods, R.R.; Mor, T.S. Increased organophosphate scavenging in a butyrylcholinesterase mutant (2008), Chem. Biol. Interact., 175, 376-379.
[Grigoryan 2008b] Grigoryan, H.A.; Hambardzumyan, A.A.; Mkrtchyan, M.V.; Topuzyan, V.O.; Halebyan, G.P.; Asatryan, R.S. alpha,beta -Dehydrophenylalanine choline esters, a new class of reversible inhibitors of human acetylcholinesterase and butyrylcholinesterase (2008), Chem. -Biol. Interact., 171, 108-116.
[Loizzo 2008] Loizzo, M.R.; Tundis, R.; Menichini, F.; Menichini, F. Natural products and their derivatives as cholinesterase inhibitors in the treatment of neurodegenerative disorders: an update (2008), Curr. Med. Chem., 15, 1209-1228.
[Rodriguez-Fuentes 2008] Rodriguez-Fuentes, G.; Armstrong, J.; Schlenk, D. Characterization of muscle cholinesterases from two demersal flatfish collected near a municipal wastewater outfall in Southern California (2008), Ecotoxicol. Environ. Saf., 69, 466-471.
[Belluti 2008] Belluti, F.; Piazzi, L.; Bisi, A.; Gobbi, S.; Bartolini, M.; Cavalli, A.; Valenti, P.; Rampa, A. Design, synthesis, and evaluation of benzophenone derivatives as novel acetylcholinesterase inhibitors (2008), Eur. J. Med. Chem., 44, 1341-1348.
[Jia 2008] Jia, P.; Sheng, R.; Zhang, J.; Fang, L.; He, Q.; Yang, B.; Hu, Y. Design, synthesis and evaluation of galanthamine derivatives as acetylcholinesterase inhibitors (2008), Eur. J. Med. Chem., 44, 772-784.
[Ahmad 2008] Ahmad, I.; Fatima, I. Butyrylcholinesterase, lipoxygenase inhibiting and antifungal alkaloids from Isatis tinctoria (2008), J. Enzyme Inhib. Med. Chem., 23, 313-316.
[Al-Aboudi 2008] Al-Aboudi, A.; Odeh, H.; Khalid, A.; Naz, Q.; Choudhary, M.I. Butyrylcholinesterase inhibitory activity of testosterone and some of its metabolites (2008), J. Enzyme Inhib. Med. Chem., 24, 553-558.
[Rozengart 2008] Rozengart, E.V.; Basova, N.E. Thiosubstrates of cholinesterases of different origin (2008), J. Evol. Biochem. Physiol., 44, 12-23.
[Rivera-Becerril 2008] Rivera-Becerril, E.; Joseph-Nathan, P.; Perez-Alvarez, V.M.; Morales-Rios, M.S. Synthesis and biological evaluation of (-)- and (+)-debromoflustramine B and its analogues as selective butyrylcholinesterase inhibitors (2008), J. Med. Chem., 51, 5271-5284.
[Mikami 2008] Mikami, L.R.; Wieseler, S.; Souza, R.L.; Schopfer, L.M.; Nachon, F.; Lockridge, O.; Chautard-Freire-Maia, E.A. Five new naturally occurring mutations of the BCHE gene and frequencies of 12 butyrylcholinesterase alleles in a Brazilian population (2008), Pharmacogenet. Genomics, 18, 213-218.
[Worek 2008] Worek, F.; Aurbek, N.; Wetherell, J.; Pearce, P.; Mann, T.; Thiermann, H. Inhibition, reactivation and aging kinetics of highly toxic organophosphorus compounds: Pig versus minipig acetylcholinesterase (2008), Toxicology, 244, 35-41.
[Jung 2009] Jung, H.A.; Lee, E.J.; Kim, J.S.; Kang, S.S.; Lee, J.H.; Min, B.S.; Choi, J.S. Cholinesterase and BACE1 inhibitory diterpenoids from Aralia cordata (2009), Arch. Pharm. Res., 32, 1399-1408.
[Jung 2010] Jung, H.A.; Jung, Y.J.; Hyun, S.K.; Min, B.S.; Kim, D.W.; Jung, J.H.; Choi, J.S. Selective cholinesterase inhibitory activities of a new monoterpene diglycoside and other constituents from Nelumbo nucifera stamens (2010), Biol. Pharm. Bull., 33, 267-272.
[Musilek 2010] Musilek, K.; Komloova, M.; Zavadova, V.; Holas, O.; Hrabinova, M.; Pohanka, M.; Dohnal, V.; Nachon, F.; Dolezal, M.; Kuca, K.; Jung, Y.S. Preparation and in vitro screening of symmetrical bispyridinium cholinesterase inhibitors bearing different connecting linkage-initial study for Myasthenia gravis implications (2010), Bioorg. Med. Chem. Lett., 20, 1763-1766.
[Korabecny 2010] Korabecny, J.; Musilek, K.; Holas, O.; Binder, J.; Zemek, F.; Marek, J.; Pohanka, M.; Opletalova, V.; Dohnal, V.; Kuca, K. Synthesis and in vitro evaluation of N-alkyl-7-methoxytacrine hydrochlorides as potential cholinesterase inhibitors in Alzheimer disease (2010), Bioorg. Med. Chem. Lett., 20, 6093-6095.
[Yang 2010] Yang, W.; Xue, L.; Fang, L.; Chen, X.; Zhan, C. Characterization of a high-activity mutant of human butyrylcholinesterase against (-)-cocaine (2010), Chem. Biol. Interact., 187, 148-152.
[Xue 2011] Xue, L.; Ko, M.; Tong, M.; Yang, W.; Hou, S.; Fang, L.; Liu, J.; Zheng, F.; Woods, J.; Tai, H.; Zhan, C. Design, preparation, and characterization of high-activity mutants of human butyrylcholinesterase specific for detoxification of cocaine (2011), Mol. Pharmacol., 79, 290-297.
[Torres 2012] Torres, J.M.; Lira, A.F.; Silva, D.R.; Guzzo, L.M.; SantAnna, C.M.; Kuemmerle, A.E.; Rumjanek, V.M. Structural insights into cholinesterases inhibition by harmane beta-carbolinium derivatives: A kinetics-molecular modeling approach (2012), Phytochemistry, 81, 24-30.
[Saxena 2018] Saxena, A.; Belinskaya, T.; Schopfer, L.M.; Lockridge, O. Characterization of butyrylcholinesterase from porcine milk (2018), Arch. Biochem. Biophys., 652, 38-49 .
[Bhakta 2016] Bhakta, H.K.; Park, C.H.; Yokozawa, T.; Min, B.S.; Jung, H.A.; Choi, J.S. Kinetics and molecular docking studies of loganin, morroniside and 7-O-galloyl-D-sedoheptulose derived from Corni fructus as cholinesterase and beta-secretase 1 inhibitors (2016), Arch. Pharm. Res., 39, 794-805 .
[Hagstrom 2017] Hagstrom, D.; Hirokawa, H.; Zhang, L.; Radic, Z.; Taylor, P.; Collins, E.S. Planarian cholinesterase in vitro characterization of an evolutionarily ancient enzyme to study organophosphorus pesticide toxicity and reactivation (2017), Arch. Toxicol., 91, 2837-2847 .
[Fogle 2016] Fogle, E.J.; Marlier, J.F.; Stillman, A.; Gao, X.; Rao, Y.; Robins, L.I. An investigation into the butyrylcholinesterase-catalyzed hydrolysis of formylthiocholine using heavy atom kinetic isotope effects (2016), Bioorg. Chem., 65, 57-60 .
[Sultana 2017] Sultana, N.; Sarfraz, M.; Tanoli, S.T.; Akram, M.S.; Sadiq, A.; Rashid, U.; Tariq, M.I. Synthesis, crystal structure determination, biological screening and docking studies of N1-substituted derivatives of 2,3-dihydroquinazolin-4(1H)-one as inhibitors of cholinesterases (2017), Bioorg. Chem., 72, 256-267 .
[Wieckowska 2015] Wieckowska, A.; Wieckowski, K.; Bajda, M.; Brus, B.; Salat, K.; Czerwinska, P.; Gobec, S.; Filipek, B.; Malawska, B. Synthesis of new N-benzylpiperidine derivatives as cholinesterase inhibitors with beta-amyloid anti-aggregation properties and beneficial effects on memory in vivo (2015), Bioorg. Med. Chem., 23, 2445-2457 .
[Rodriguez-Fuentes 2016] Rodriguez-Fuentes, G.; Marin-Lopez, V.; Hernandez-Marquez, E. Cholinesterases in Gambusia yucatana biochemical characterization and its relationship with sex and total length (2016), Bull. Environ. Contam. Toxicol., 97, 776-780 .
[Kim 2018] Kim, K.; Yao, J.; Jin, Z.; Zheng, F.; Zhan, C.G. Kinetic characterization of cholinesterases and a therapeutically valuable cocaine hydrolase for their catalytic activities against heroin and its metabolite 6-monoacetylmorphine (2018), Chem. Biol. Interact., 293, 107-114 .
[Yang 2017] Yang, S.H.; Sun, Q.; Xiong, H.; Liu, S.Y.; Moosavi, B.; Yang, W.C.; Yang, G.F. Discovery of a butyrylcholinesterase-specific probe via a structure-based design strategy (2017), Chem. Commun. (Camb.), 53, 3952-3955 .
[Mennillo 2017] Mennillo, E.; Casu, V.; Tardelli, F.; De Marchi, L.; Freitas, R.; Pretti, C. Suitability of cholinesterase of polychaete Diopatra neapolitana as biomarker of exposure to pesticides In vitro characterization (2017), Comp. Biochem. Physiol. C, 191, 152-159 .
[Begum 2018] Begum, S.; Nizami, S.S.; Mahmood, U.; Masood, S.; Iftikhar, S.; Saied, S. In-vitro evaluation and in-silico studies applied on newly synthesized amide derivatives of N-phthaloylglycine as butyrylcholinesterase (BChE) inhibitors (2018), Comput. Biol. Chem., 74, 212-217 .
[Albendin 2017] Albendin, G.; Arellano, J.M.; Manuel-Vez, M.P.; Sarasquete, C.; Arufe, M.I. Characterization and in vitro sensitivity of cholinesterases of gilthead seabream (Sparus aurata) to organophosphate pesticides (2017), Fish Physiol. Biochem., 43, 455-464 .
[Larik 2018] Larik, F.A.; Shah, M.S.; Saeed, A.; Shah, H.S.; Channar, P.A.; Bolte, M.; Iqbal, J. New cholinesterase inhibitors for Alzheimers disease structure activity relationship, kinetics and molecular docking studies of 1-butanoyl-3-arylthiourea derivatives (2018), Int. J. Biol. Macromol., 116, 144-150 .
[Xiao 2017] Xiao, Q.; Zhou, H.; Wei, H.; Du, H.; Tan, W.; Zhan, Y.; Pistolozzi, M. A new method to characterize the kinetics of cholinesterases inhibited by carbamates (2017), J. Pharm. Biomed. Anal., 144, 175-182 .
[Ali 2017] Ali, M.Y.; Seong, S.H.; Reddy, M.R.; Seo, S.Y.; Choi, J.S.; Jung, H.A. Kinetics and molecular docking studies of 6-formyl umbelliferone isolated from Angelica decursiva as an inhibitor of cholinesterase and BACE1 (2017), Molecules, 22, 1604-1616 .